Curated chemical-gene interactions, Comparative Toxicogenomics Database
Organism: Oryctolagus cuniculus

The compound results in decreased activity of protein:
- ACE (PMID 26961486)

Effects on cell and tissue processes:
- the compound results in increased lipid oxidation, in Erythrocytes (PMID 25305479)
- the compound results in increased positive regulation of reactive oxygen species metabolic process, in Erythrocytes (PMID 25305479)

Compound: Plant Extracts (MeSH D010936)
